Kinetic measurements of one enzymatic reaction
Saccharomyces cerevisiae: phosphoenolpyruvate carboxykinase (ATP) (EC 4.1.1.49).
  - forward direction; rate law Michaelis-Menten; recombinant; pH 7, 30 °C; concentration(UDP) 7.7e-05 to 0.0013 M, concentration(Oxaloacetate) 0.0005 M, Km(UDP) 0.000256 ± 3.5e-05 M, kcat 5.1 ± 0.2 s^-1, kcat/Km(UDP) 2e+04 M^-1 s^-1
  - reverse direction; rate law Michaelis-Menten; recombinant; pH 6.9, 30 °C; concentration(UDP) 0.00038 to 0.00635 M, kcat 0.55 ± 0.02 s^-1, kcat/Km(UDP) 430 M^-1 s^-1, concentration(Phosphoenolpyruvate) 0.0025 M, Km(UDP) 0.00127 ± 0.00014 M

Reaction: UTP + Oxaloacetate <-> Phosphoenolpyruvate + CO2 + UDP (SABIO-RK)